Relations of Homo sapiens dTDP-L-rhamnose in Recon X, through Pathway Commons
These relations were computed from reaction records, so a cited paper may support only one of the underlying steps.

dTDP-L-rhamnose is produced from dTDP-4-dehydro-6-deoxy-alpha-D-glucose(2-) [PMID 9893952].